Reaction: (4Z)-Hexadec-4-enoyl-[acyl-carrier protein] (MNXM165300) + 2 an oxidized ferredoxin [iron-sulfur] cluster (MNXM178) + 2 H2O (WATER) = 2 a reduced ferredoxin [iron-sulfur] cluster (MNXM169) + palmitoyl-[acyl-carrier protein] (MNXM728536) + O2 (MNXM735438)
Not balanced or not checked.

The same reaction in each source database:
- KEGG: Hexadecanoyl-[acp] + 2 Reduced ferredoxin + Oxygen + 2 H+ <=> (4Z)-Hexadec-4-enoyl-[acyl-carrier protein] + 2 Oxidized ferredoxin + 2 H2O

Names: palmitoyl-[acyl-carrier protein],reduced-ferredoxin:oxygen oxidoreductase (4,5 cis-dehydrogenating); acyl-[acyl-carrier-protein] 4-desaturase
EC numbers: 1.14.19.11 (acyl-[acyl-carrier-protein] 4-desaturase)
Source identifiers: KEGG R11108
MetaNetX MNXR114409
